Organism: not recorded

Reactions catalysed
Dimethylallyl diphosphate  + Dimethylallylpyrophosphate => Geranyl-PP

Enzyme or complex: 	geranylgeranyl diphosphate synthase, type II  (Polyprenyl synthetase, ABE82_15475, UniProt A0A0K2FAN5)